ModelSEED biochemistry: compounds

9-hydroperoxy-(5Z,7E,11Z,14Z)-eicosatetraenoate (cpd38826): formula C20H31O4, charge -1; SMILES CCCCC/C=C\C/C=C\CC(/C=C/C=C\CCCC(=O)[O-])OO; InChIKey LIYCOTUUWOESJK-OIZRIKEUSA-M; synonyms (+/-)9-HpETE; (5Z,7E,11Z,14Z)-9-hydroperoxyicosa-5,7,11,14-tetraenoate; 9-HpETE; 9-hydroperoxy-(5Z,7E,11Z,14Z)-icosatetraenoate; 9-hydroperoxy-(5Z,7E,11Z,14Z)-icosatetraenoate(1-); MetaCyc 9-HPETE; ChEBI 146289; reaction: O2 + Arachidonate => 9-hydroperoxy-(5Z,7E,11Z,14Z)-eicosatetraenoate (rxn55432)
11-hydroperoxy-(5Z,8Z,12E,14Z)-eicosatetraenoate (cpd38827): formula C20H31O4, charge -1; SMILES CCCCC/C=C\C=C\C(C/C=C\C/C=C\CCCC(=O)[O-])OO; InChIKey PCGWZQXAGFGRTQ-RLZWZWKOSA-M; synonyms (+/-)11-HpETE; 11-HpETE; 11-hydroperoxy-(5Z,8Z,12E,14Z)-icosatetraenoate; 11-hydroperoxy-(5Z,8Z,12E,14Z)-icosatetraenoate(1-); MetaCyc 11-HPETE; ChEBI 146291; reaction: O2 + Arachidonate => 11-hydroperoxy-(5Z,8Z,12E,14Z)-eicosatetraenoate (rxn55437)
15-hydroperoxy-(8Z,11Z,13E)-eicosatrienoate (cpd38828): formula C20H33O4, charge -1; SMILES CCCCCC(/C=C/C=C\C/C=C\CCCCCCC(=O)[O-])OO; InChIKey IUXBNSNRPLXHER-RHDCIPCHSA-M; synonyms 15-hydroperoxy-(8Z,11Z,13E)-icosatrienoate(1-); ChEBI 146292; reaction: O2 + 8,11,14-Icosatrienoate => 15-hydroperoxy-(8Z,11Z,13E)-eicosatrienoate (rxn55438)
9-hydroperoxy-(10E,12Z)-octadecadienoate (cpd38829): formula C18H31O4, charge -1; SMILES CCCCC/C=C\C=C\C(CCCCCCCC(=O)[O-])OO; InChIKey JGUNZIWGNMQSBM-ZJHFMPGASA-M; synonyms (+/-)9-HpODE; (10E,12Z)-9-hydroperoxyoctadeca-10,12-dienoate; 9-HpODE; 9-hydroperoxy-(10E,12Z)-octadecadienoate(1-); MetaCyc 9-HPODE; ChEBI 146293; reaction: O2 + Linoleate => 9-hydroperoxy-(10E,12Z)-octadecadienoate (rxn55439)
alpha-L-Fuc-(1->2)-beta-D-Gal-(1->4)-D-Glc (cpd38832): formula C18H32O15, charge 0; SMILES C[C@@H]1O[C@@H](O[C@H]2[C@H](O[C@H]3[C@H](O)[C@@H](O)C(O)O[C@@H]3CO)O[C@H](CO)[C@H](O)[C@@H]2O)[C@@H](O)[C@H](O)[C@@H]1O; InChIKey SNFSYLYCDAVZGP-OLAZETNGSA-N; synonyms (2S,3S,4R,5S,6S)-2-[(2S,3R,4S,5R,6R)-4,5-dihydroxy-6-(hydroxymethyl)-2-[(2R,3S,4R,5R)-4,5,6-trihydroxy-2-(hydroxymethyl)oxan-3-yl]oxyoxan-3-yl]oxy-6-methyloxane-3,4,5-triol; 2'-FL; 2'-FucLac; 2'-O-alpha-L-fucosyl-lactose; 2'-fucosyllactose; 6-deoxy-alpha-L-galacto-hexopyranosyl-(1->2)-beta-D-galacto-hexopyranosyl-(1->4)-D-gluco-hexopyranose; 6-deoxy-alpha-L-galactopyranosyl-(1->2)-beta-D-galactopyranosyl-(1->4)-D-glucopyranose; Fuc(a1-2)Gal(b1-4)Glc; MetaCyc CPD-23669; ChEBI 147155; reaction: GDP-beta-L-fucose + alpha-L-Fuc-(1->2)-beta-D-Gal-(1->4)-D-Glc <=> GDP + H+ + alpha-L-Fuc-(1->2)-beta-D-Gal-(1->4)-[alpha-L-Fuc-(1->3)]-D-Glc (rxn55584)
an omega-methyl-ultra-long-chain fatty acid (cpd38833): formula C2H4O2R, charge 0; SMILES C*C(=O)O; ChEBI 147293; reaction: O2 + an omega-methyl-ultra-long-chain fatty acid + reduced [NADPH--hemoprotein reductase] <=> H2O + H+ + OMEGA-HYDROXY-FATTY-ACID + oxidized [NADPH--hemoprotein reductase] (rxn55453)
1-O-octadecyl-2-acetyl-sn-glycerol (cpd38834): formula C23H46O4, charge 0; SMILES CCCCCCCCCCCCCCCCCCOC[C@H](CO)OC(C)=O; InChIKey HUQABGDIJUXLRG-QHCPKHFHSA-N; synonyms 2-acetyl-1-O-octadecyl-sn-glycerol; DAG(O-18:0/2:0/0:0); ChEBI 147296; reaction: H2O + 1-O-octadecyl-2-acetyl-sn-glycero-3-phosphocholine => H+ + Phosphocholine + 1-O-octadecyl-2-acetyl-sn-glycerol (rxn55455)
3,6-dichloropyridine-2,5-diol (cpd38837): formula C5H2Cl2NO2, charge -1; SMILES O=c1[n-]c(Cl)c(O)cc1Cl; InChIKey ZSYPGLMWQVDOQJ-UHFFFAOYSA-M; synonyms 2,5-dichloro-6-hydroxypyridin-3-olate; ChEBI 147301; reaction: O2 + FADH2 + 3,6-dichloropyridine-2,5-diol => H2O + FAD + H+ + Cl- + 6-chloro-3-hydroxypyridine-2,5-dione (rxn55460)
1,2,3-tri-(5Z,8Z,11Z,14Z-eicosatetraenoyl)-glycerol (cpd38839): formula C63H98O6, charge 0; SMILES CCCCC/C=C\C/C=C\C/C=C\C/C=C\CCCC(=O)OCC(COC(=O)CCC/C=C\C/C=C\C/C=C\C/C=C\CCCCC)OC(=O)CCC/C=C\C/C=C\C/C=C\C/C=C\CCCCC; InChIKey HYVJNYYVNIYMDK-QSEXIABDSA-N; synonyms 1,2,3-tri-(5Z,8Z,11Z,14Z-icosatetraenoyl)-glycerol; TAG(20:4(5Z,8Z,11Z,14Z),20:4(5Z,8Z,11Z,14Z),20:4(5Z,8Z,11Z,14Z)); TAG(20:4n6/20:4n6/20:4n6); ChEBI 147308; reaction: H2O + 1,2,3-tri-(5Z,8Z,11Z,14Z-eicosatetraenoyl)-glycerol <=> H+ + Arachidonate + a di-(5Z,8Z,11Z,14Z-eicosatetraenoyl)-glycerol (rxn55464)
a di-(5Z,8Z,11Z,14Z-eicosatetraenoyl)-glycerol (cpd38840): formula C3H5O3R3, charge 0; SMILES *OCC(CO*)O*; synonyms DAG(20:4(5Z,8Z,11Z,14Z)_20:4(5Z,8Z,11Z,14Z)_0:0); DAG(20:4n6_20:4n6_0:0); a di-(5Z,8Z,11Z,14Z-icosatetraenoyl)-glycerol; ChEBI 147309; reaction: H2O + 1,2,3-tri-(5Z,8Z,11Z,14Z-eicosatetraenoyl)-glycerol <=> H+ + Arachidonate + a di-(5Z,8Z,11Z,14Z-eicosatetraenoyl)-glycerol (rxn55464)
a di-(4Z,7Z,10Z,13Z,16Z,19Z-docosahexaenoyl)-glycerol (cpd38841): formula C3H5O3R3, charge 0; SMILES *OCC(CO*)O*; synonyms DAG(22:6(4Z,7Z,10Z,13Z,16Z,19Z)_22:6-(4Z,7Z,10Z,13Z,16Z,19Z)_0:0); DAG(22:6n3_22:6n3_0:0); ChEBI 147310; reaction: H2O + 1,2,3-(4Z,7Z,10Z,13Z,16Z,19Z-docosahexaenoyl)-glycerol <=> H+ + Docosahexaenoic acid + a di-(4Z,7Z,10Z,13Z,16Z,19Z-docosahexaenoyl)-glycerol (rxn55465)
1,2,3-(4Z,7Z,10Z,13Z,16Z,19Z-docosahexaenoyl)-glycerol (cpd38842): formula C69H98O6, charge 0; SMILES CC/C=C\C/C=C\C/C=C\C/C=C\C/C=C\C/C=C\CCC(=O)OCC(COC(=O)CC/C=C\C/C=C\C/C=C\C/C=C\C/C=C\C/C=C\CC)OC(=O)CC/C=C\C/C=C\C/C=C\C/C=C\C/C=C\C/C=C\CC; InChIKey SOFMPBOQLPVEQZ-LBUXZKOBSA-N; synonyms TAG(22:6(4Z,7Z,10Z,13Z,16Z,19Z)/22:6(4Z,7Z,10Z,13Z,16Z,19Z)/22:6(4Z,7Z,10Z,13Z,16Z,19Z)); TAG(22:6n3/22:6n3/22:6n3); ChEBI 147311; reaction: H2O + 1,2,3-(4Z,7Z,10Z,13Z,16Z,19Z-docosahexaenoyl)-glycerol <=> H+ + Docosahexaenoic acid + a di-(4Z,7Z,10Z,13Z,16Z,19Z-docosahexaenoyl)-glycerol (rxn55465)
oxidized 3PG-factor420-0 (cpd38843): formula C19H20N3O13P, charge -2; SMILES O=C([O-])[C@H](O)COP(=O)([O-])OC[C@@H](O)[C@@H](O)[C@@H](O)Cn1c2nc(=O)[nH]c(=O)c-2cc2ccc(O)cc21; InChIKey BJMFZLLJDXJPEK-YJNKXOJESA-L; synonyms 3-phosphoglycerate-factor420-0; oxidized 3PG-F420-0; oxidized 3PG-coenzyme F420-0; oxidized 3PG-factor 420-0; MetaCyc CPD-22708; ChEBI 147312; reaction: 7,8-didemethyl-8-hydroxy-5-deazariboflavin + 3-[(R)-glyceryl]-diphospho-5'-guanosine <=> H+ + GMP + oxidized 3PG-factor420-0 (rxn55467)
all-trans-hexaprenol (cpd38844): formula C30H50O, charge 0; SMILES CC(C)=CCC/C(C)=C/CC/C(C)=C/CC/C(C)=C/CC/C(C)=C/CC/C(C)=C/CO; InChIKey RXILURRBPAWICG-MMSZMYIBSA-N; synonyms (2E,6E,10E,14E,18E)-3,7,11,15,19,23-hexamethyltetracosa-2,6,10,14,18,22-hexaen-1-ol; (all-E)-hexaprenol; hexaprenol; ChEBI 147321; reaction: ATP + all-trans-hexaprenol <=> ADP + H+ + all-trans-hexaprenyl phosphate (rxn55471)
all-trans-octaprenyl phosphate (cpd38845): formula C40H65O4P, charge -2; SMILES CC(C)=CCC/C(C)=C/CC/C(C)=C/CC/C(C)=C/CC/C(C)=C/CC/C(C)=C/CC/C(C)=C/CC/C(C)=C/COP(=O)([O-])[O-]; InChIKey KVTNIWHEHVWGJC-DJMILUHSSA-L; ChEBI 147322; reaction: ATP + FARNESYLFARNESYLGERANIOL <=> ADP + H+ + all-trans-octaprenyl phosphate (rxn55470)
all-trans-hexaprenyl phosphate (cpd38846): formula C30H49O4P, charge -2; SMILES CC(C)=CCC/C(C)=C/CC/C(C)=C/CC/C(C)=C/CC/C(C)=C/CC/C(C)=C/COP(=O)([O-])[O-]; InChIKey YTOYOTOIGWLULD-MMSZMYIBSA-L; ChEBI 147323; reaction: ATP + all-trans-hexaprenol <=> ADP + H+ + all-trans-hexaprenyl phosphate (rxn55471)
fumigermin (cpd38847): formula C11H14O3, charge 0; SMILES C/C=C(\C)c1oc(=O)c(C)c(O)c1C; InChIKey FBHONFXHWOMMPP-AATRIKPKSA-N; synonyms 6-[(2E)-but-2-en-2-yl]-4-hydroxy-3,5-dimethyl-2H-pyran-2-one; ChEBI 147341; reaction: 3 S-Adenosyl-L-methionine + Acetyl-CoA + 2 H+ + 3 Malonyl-CoA + Donor-H2 <=> H2O + 4 CoA + 3 CO2 + 3 S-Adenosyl-homocysteine + Sulfur-Acceptors + fumigermin (rxn55583)
[des-Phe(8), des-Arg(9)]-bradykinin (cpd38848): formula C35H53N10O9, charge 1; SMILES NC(=[NH2+])NCCC[C@H]([NH3+])C(=O)N1CCC[C@H]1C(=O)N1CCC[C@H]1C(=O)NCC(=O)N[C@@H](Cc1ccccc1)C(=O)N[C@@H](CO)C(=O)N1CCC[C@H]1C(=O)[O-]; InChIKey CRROPKNGCGVIOG-QCOJBMJGSA-O; synonyms (2S)-1-{1-[(2S)-5-{[amino(iminio)methyl]amino}-2-azaniumylpentanoyl]-L-prolyl-L-prolylglycyl-L-phenylalanyl-L-seryl}pyrrolidine-2-carboxylate; Arg-Pro-Pro-Gly-Phe-Ser-Pro(1+); L-Arg-L-Pro-L-Pro-Gly-L-Phe-L-Ser-L-Pro(1+); L-arginyl-L-prolyl-L-prolylglycyl-L-phenylalanyl-L-seryl-L-proline(1+); bradykinin (1-7)(1+); bradykinin fragment 1-7(1+); bradykinin(1-7); des-8,9-BK(1+); ChEBI 147352; reaction: H2O + [des-Arg(9)]-bradykinin <=> L-Phenylalanine + [des-Phe(8), des-Arg(9)]-bradykinin (rxn55482)
neurotensin-(1-12) (cpd38849): formula C72H111N20O19, charge 1; SMILES CC[C@H](C)[C@H](NC(=O)[C@H](Cc1ccc(O)cc1)NC(=O)[C@@H]1CCCN1C(=O)[C@H](CCCNC(N)=[NH2+])NC(=O)[C@H](CCCNC(N)=[NH2+])NC(=O)[C@@H]1CCCN1C(=O)[C@H](CCCC[NH3+])NC(=O)[C@H](CC(N)=O)NC(=O)[C@H](CCC(=O)[O-])NC(=O)[C@H](Cc1ccc(O)cc1)NC(=O)[C@H](CC(C)C)NC(=O)[C@@H]1CCC(=O)N1)C(=O)[O-]; InChIKey DJENXOAWLQVFNU-IWCUNIDFSA-O; synonyms 5-oxo-L-prolyl-L-leucyl-L-tyrosyl-5-oxidanidyl-5-oxidanylidene-L-norvalyl-L-asparaginyl-6-azaniumyl-L-norleucyl-L-prolyl-N(5)-[amino(iminio)methyl]-L-ornithyl-N(5)-[amino(iminio)methyl]-L-ornithyl-L-prolyl-N-[(1S,2S)-1-carboxylato-2-methylbutyl]-L-tyrosinamide; L-pyroglutamyl-L-leucyl-L-tyrosyl-L-alpha-glutamyl-L-asparagyl-L-lysyl-L-prolyl-L-arginyl-L-arginyl-L-prolyl-L-tyrosyl-L-isoleucine(1+); Pyr-Leu-Tyr-Glu-Asn-Lys-Pro-Arg-Arg-Pro-Tyr-Ile(1+); ChEBI 147363; reaction: H2O + Neurotensin <=> L-Leucine + neurotensin-(1-12) (rxn55483)
kinetensin-(1-8) (cpd38850): formula C50H76N16O10, charge 2; SMILES CC[C@H](C)[C@H]([NH3+])C(=O)N[C@@H](C)C(=O)N[C@@H](CCCNC(N)=[NH2+])C(=O)N[C@@H](CCCNC(N)=[NH2+])C(=O)N[C@@H](Cc1cnc[nH]1)C(=O)N1CCC[C@H]1C(=O)N[C@@H](Cc1ccc(O)cc1)C(=O)N[C@@H](Cc1ccccc1)C(=O)[O-]; InChIKey KLNGALQMFAURPH-NOQNJSOHSA-P; synonyms Ile-Ala-Arg-Arg-His-Pro-Tyr-Phe(2+); L-isoleucyl-L-alanyl-L-arginyl-L-arginyl-L-histidyl-L-prolyl-L-tyrosyl-L-phenylalanine(2+); N-[(2S,3S)-2-azaniumyl-3-methylpentanoyl]-L-alanyl-N(5)-[amino(iminio)methyl]-L-ornithyl-N(5)-[amino(iminio)methyl]-L-ornithyl-L-histidyl-L-prolyl-N-[(1S)-1-carboxylato-2-phenylethyl]-L-tyrosinamide; kinetensin-(1-8)(2+); ChEBI 147365; reaction: H2O + Kinetensin <=> L-Leucine + kinetensin-(1-8) (rxn55484)
L-phenylalanyl-L-histidine (cpd38851): formula C15H19N4O3, charge 1; SMILES [NH3+][C@@H](Cc1ccccc1)C(=O)N[C@@H](Cc1c[nH]c[nH+]1)C(=O)[O-]; InChIKey OHUXOEXBXPZKPT-STQMWFEESA-O; synonyms (2S)-2-{[(2S)-2-azaniumyl-3-phenylpropanoyl]amino}-3-(1H-imidazol-5-yl)propanoate; F-H zwitterion; L-Phe-L-His zwitterion; phenylalanylhistidine zwitterion; ChEBI 147377; reaction: H2O + Angiotensin (1-9) <=> Angiotensin (1-7) + L-phenylalanyl-L-histidine (rxn55485)
L-histidyl-L-proline (cpd38852): formula C11H16N4O3, charge 0; SMILES [NH3+][C@@H](Cc1c[nH]cn1)C(=O)N1CCC[C@H]1C(=O)[O-]; InChIKey LNCFUHAPNTYMJB-IUCAKERBSA-N; synonyms (2S)-1-[(2S)-2-azaniumyl-3-(1H-imidazol-4-yl)propanoyl]pyrrolidine-2-carboxylate; H-P zwitterion; L-His-L-Pro zwitterion; histidylproline zwitterion; ChEBI 147379; reaction: H2O + Angiotensin (1-7) <=> Angiotensin (1-5) + L-histidyl-L-proline (rxn55486)
dynorphin A-(1-13) (cpd38853): formula C75H131N24O15, charge 5; SMILES CC[C@H](C)[C@H](NC(=O)[C@H](CCCNC(N)=[NH2+])NC(=O)[C@H](CCCNC(N)=[NH2+])NC(=O)[C@H](CC(C)C)NC(=O)[C@H](Cc1ccccc1)NC(=O)CNC(=O)CNC(=O)[C@@H]([NH3+])Cc1ccc(O)cc1)C(=O)N[C@@H](CCCNC(N)=[NH2+])C(=O)N1CCC[C@H]1C(=O)N[C@@H](CCCC[NH3+])C(=O)N[C@@H](CC(C)C)C(=O)N[C@@H](CCCC[NH3+])C(=O)[O-]; InChIKey OVVIBUHLQIYUEU-IWIISZHXSA-S; synonyms L-tyrosyl-glycyl-glycyl-L-phenylalanyl-L-leucyl-L-arginyl-L-arginyl-L-isoleucyl-L-arginyl-L-prolyl-L-lysyl-L-leucyl-L-lysine; Tyr-Gly-Gly-Phe-Leu-Arg-Arg-Ile-Arg-Pro-Lys-Leu-Lys; ChEBI 147381; reaction: H2O + dynorphin A-(1-13) <=> L-Lysine + dynorphin A-(1-12) (rxn55487)